Xylene degradation in Acinetobacter baumannii ATCC 19606 = CIP 70.34 = JCM 6841
Subsystem of Curated model of A. baumannii ATCC 19606 (BioModels MODEL2406250008), a genome-scale metabolic model of Acinetobacter baumannii ATCC 19606 = CIP 70.34 = JCM 6841. It holds 9 reactions and 4 genes.

reaction | equation | compartment | EC | gene rule | PMID
R05290: Toluate + Oxygen + NADH + H+ REVERSIBLE_RXN_SIGN cis-1,2-Dihydroxy-4-methylcyclohexa-3,5-diene-1-carboxylate + NAD+ Toluate + Oxygen + NADH + H+ | NADH + Oxygen + H+ + Toluate → NAD+ + cis-1,2-Dihydroxy-4-methylcyclohexa-3,5-diene-1-carboxylate | cytoplasm | 1.14.12.- | PROKKA_03468 and PROKKA_03467 and PROKKA_03469 | -
R05292: cis-1,2-Dihydroxy-4-methylcyclohexa-3,5-diene-1-carboxylate:NAD+ oxidoreductase (decarboxylating) | NAD+ + cis-1,2-Dihydroxy-4-methylcyclohexa-3,5-diene-1-carboxylate → NADH + CO2 + H+ + 4-Methylcatechol | cytoplasm | 1.3.1.67 | PROKKA_03466 | -
R05293: cis-1,2-Dihydroxy-4-methylcyclohexa-3,5-diene-1-carboxylate:NADP+ oxidoreductase (decarboxylating) | NADP+ + cis-1,2-Dihydroxy-4-methylcyclohexa-3,5-diene-1-carboxylate → NADPH + CO2 + H+ + 4-Methylcatechol | cytoplasm | 1.3.1.67 | PROKKA_03466 | -
R05291: Toluate + Oxygen + NADPH + H+ REVERSIBLE_RXN_SIGN cis-1,2-Dihydroxy-4-methylcyclohexa-3,5-diene-1-carboxylate + NADP+ Toluate + Oxygen + NADPH + H+ | NADPH + Oxygen + H+ + Toluate → NADP+ + cis-1,2-Dihydroxy-4-methylcyclohexa-3,5-diene-1-carboxylate | cytoplasm | 1.14.12.- | PROKKA_03468 and PROKKA_03467 and PROKKA_03469 | -
R05428: o-Toluate + Oxygen + NADH + H+ REVERSIBLE_RXN_SIGN 1,2-Dihydroxy-6-methylcyclohexa-3,5-dienecarboxylate + NAD+ o-Toluate + Oxygen + NADH + H+ | NADH + Oxygen + H+ + o-Toluate ⇌ NAD+ + 1,2-Dihydroxy-6-methylcyclohexa-3,5-dienecarboxylate | cytoplasm | 1.14.12.- | PROKKA_03468 and PROKKA_03467 and PROKKA_03469 | -
R05314: 1,2-Dihydroxy-6-methylcyclohexa-3,5-dienecarboxylate:NAD+ oxidoreductase (decarboxylating) | NAD+ + 1,2-Dihydroxy-6-methylcyclohexa-3,5-dienecarboxylate ⇌ NADH + CO2 + H+ + 2,3-Dihydroxytoluene | cytoplasm | 1.3.1.68 | PROKKA_03466 | -
R05309: 1,6-dihydroxy-5-methylcyclohexa-2,4-dienecarboxylate:NAD+ oxidoreductase (decarboxylating) | NAD+ + 1,6-Dihydroxy-5-methylcyclohexa-2,4-dienecarboxylate ⇌ NADH + CO2 + H+ + 2,3-Dihydroxytoluene | cytoplasm | 1.3.1.- | PROKKA_03466 | -
R05665: m-Methylbenzoate + NADH + Oxygen + H+ REVERSIBLE_RXN_SIGN 1,6-Dihydroxy-5-methylcyclohexa-2,4-dienecarboxylate + NAD+ m-Methylbenzoate + NADH + Oxygen + H+ | NADH + Oxygen + H+ + m-Methylbenzoate ⇌ NAD+ + 1,6-Dihydroxy-5-methylcyclohexa-2,4-dienecarboxylate | cytoplasm | 1.14.12.- | PROKKA_03468 and PROKKA_03467 and PROKKA_03469 | -
R953: Formic acid permease | Formate [cytoplasm] + H+ [cytoplasm] ⇌ External Formate [extracellular] + External H+ [extracellular] | several | 3.7.1.9 | - | -

Genes: PROKKA_03468, PROKKA_03467, PROKKA_03469, PROKKA_03466